Relations of Homo sapiens RLBP1 in Comparative Toxicogenomics Database, through Pathway Commons

RLBP1 is affected by benzo[a]pyrene [PMID 27901495]; bis(2-ethylhexyl) phthalate [PMID 31163220]; bisphenol A [PMID 31601247]; ethylparaben [PMID 37690743]; rotenone [PMID 29955902]; valproic acid [PMID 28001369].